DNTT (deoxynucleotidyltransferase, terminal)
Signalling relations curated in SPIKE. Organism: Homo sapiens.

- Interacts with: XRCC6 (IP) [PMID 16189514]